MNXR161748: Phospholipid: diacylglycerol acyltransferase (14:0/16:1(9Z)/16:0)

Reaction: 1,2-Diacyl-sn-glycerol(14:0/16:1(9Z)) + 1,2-dihexadecanoyl-sn-glycero-3-phosphoethanolamine = Triacylglycerol (14:0/16:1(9Z)/16:0) + 1-hexadecanoyl-sn-glycero-3-phosphoethanolamine
Not balanced or not checked.
Compounds:
- 1,2-Diacyl-sn-glycerol(14:0/16:1(9Z)) (MNXM1091499; biggM:12dgr1401619Z)
- 1,2-dihexadecanoyl-sn-glycero-3-phosphoethanolamine (MNXM32178; chebi:73005), C37H74NO8P, charge 0, SMILES CCCCCCCCCCCCCCCC(=O)OC[C@H](COP(=O)([O-])OCC[NH3+])OC(=O)CCCCCCCCCCCCCCC
- Triacylglycerol (14:0/16:1(9Z)/16:0) (MNXM1094159; biggM:tag1401619Z160)
- 1-hexadecanoyl-sn-glycero-3-phosphoethanolamine (MNXM32511; chebi:73004), C21H44NO7P, charge 0, SMILES CCCCCCCCCCCCCCCC(=O)OC[C@@H](O)COP(=O)([O-])OCC[NH3+]

The same reaction in each source database:
- BiGG PLDAGAT_MYRS_HDE_PALM_PE_10_c (Phospholipid: diacylglycerol acyltransferase (14:0/16:1(9Z)/16:0)): 1-Acyl-sn-glycero-3-phosphoethanolamine (n-C16:0) + Triacylglycerol (14:0/16:1(9Z)/16:0) = Phosphatidylethanolamine (dihexadecanoyl, n-C16:0) + 1,2-Diacyl-sn-glycerol(14:0/16:1(9Z))
